MNXR161311: Phospholipid: diacylglycerol acyltransferase (16:1(9Z)/20:5(5Z,8Z,11Z,14Z,17Z)/18:2(9Z,12Z))

Reaction: 1,2-Diacyl-sn-glycerol(16:1(9Z)/20:5(5Z,8Z,11Z,14Z,17Z)) + Phosphatidylcholine(18:0/18:2(9Z,12Z)) = 1-18:0-2-lysophosphatidylcholine + Triacylglycerol (16:1(9Z)/20:5(5Z,8Z,11Z,14Z,17Z)/18:2(9Z,12Z))
Not balanced or not checked.
Compounds:
- 1,2-Diacyl-sn-glycerol(16:1(9Z)/20:5(5Z,8Z,11Z,14Z,17Z)) (MNXM1091529; biggM:12dgr1619Z205n3)
- Phosphatidylcholine(18:0/18:2(9Z,12Z)) (MNXM1093752; biggM:pc180182n6)
- 1-18:0-2-lysophosphatidylcholine (MNXM1091651; biggM:1agpc180)
- Triacylglycerol (16:1(9Z)/20:5(5Z,8Z,11Z,14Z,17Z)/18:2(9Z,12Z)) (MNXM1094207; biggM:tag1619Z205n3182n6)

The same reaction in each source database:
- BiGG PLDAGAT_HDE_EPA_LNA_PC_4_c (Phospholipid: diacylglycerol acyltransferase (16:1(9Z)/20:5(5Z,8Z,11Z,14Z,17Z)/18:2(9Z,12Z))): 1-18:0-2-lysophosphatidylcholine + Triacylglycerol (16:1(9Z)/20:5(5Z,8Z,11Z,14Z,17Z)/18:2(9Z,12Z)) = 1,2-Diacyl-sn-glycerol(16:1(9Z)/20:5(5Z,8Z,11Z,14Z,17Z)) + Phosphatidylcholine(18:0/18:2(9Z,12Z))
